Organism: Bos taurus
Source: PhosphoSitePlus kinase-substrate dataset
Notation: residue and position, then seven residues on each side, with modifiable residues in lower case

Substrates (2):
- SMAD2 (SMAD family member 2): S245 NQSMDTGsPAELsPT (in vivo, human kinase); T220 QSNYIPEtPPPGYIS (in vivo, human kinase); S255 ELsPTTLsPVNHSLD (in vivo, human kinase)
- PIK3R1 (phosphoinositide-3-kinase regulatory subunit 1): S608 ENTEDQYsLVEDDED (in vitro)

Kinase: PIK3CA (phosphatidylinositol-4,5-bisphosphate 3-kinase catalytic subunit alpha)
